Category: Methyltransferase superfamily, METL
Organism: Homo sapiens
Source: UniProt family, family

Members (4):
METTL2A, METTL2B, METTL6, METTL8